MNXR154747: Transport of ArgtyrVal, Extracellular

Reaction: PMF (MNXM01) [side 1] + Argtyrval (MNXM744635) [side 1] = PMF (MNXM01) [side 2] + Argtyrval (MNXM744635) [side 2]
Mass and charge balanced. Transport between compartments.
Compounds:
- PMF (MNXM01; mnx:PMF), H, charge 1, SMILES [H+]
- Argtyrval (MNXM744635; biggM:argtyrval), C20H33N6O5, charge 1, SMILES CC(C)[C@@H](NC(=O)[C@H](CC1=CC=C(O)C=C1)NC(=O)[C@H](N)CCCNC(N)=[NH2+])C(=O)O

The same reaction in each source database:
- BiGG ARGTYRVALt (Transport of ArgtyrVal, Extracellular): H+ [cytosol] + Argtyrval [cytosol] = H+ [extracellular] + Argtyrval [extracellular]
